Ethylmercuric Chloride
Homo sapiens, Comparative Toxicogenomics Database, MeSH D005034

Ethylmercuric Chloride results in increased secretion of protein:
- CXCL8, TNF (PMID 20417223)

Ethylmercuric Chloride binds to protein:
- ALB (PMID 17489621)

Ethylmercuric Chloride results in increased expression of protein:
- CD86 (PMID 20417223)

Interactions in context:
- Acetylcysteine inhibits the reaction [Ethylmercuric Chloride results in increased expression of CD86 protein] (PMID 20417223, 20457211)
- Cysteine inhibits the reaction [Ethylmercuric Chloride results in increased expression of CD86 protein] (PMID 20457211)
- Glutathione inhibits the reaction [Ethylmercuric Chloride results in increased expression of CD86 protein] (PMID 20457211)
- Vitamin E inhibits the reaction [Ethylmercuric Chloride results in increased expression of CD86 protein] (PMID 20457211)
- Acetylcysteine inhibits the reaction [Ethylmercuric Chloride results in increased secretion of CXCL8 protein] (PMID 20457211)
- Glutathione inhibits the reaction [Ethylmercuric Chloride results in increased secretion of CXCL8 protein] (PMID 20457211)

Effects on cell and tissue processes:
- Ethylmercuric Chloride affects positive regulation of apoptotic process, in T-Lymphocytes, Cells, Cultured (PMID 9144456)
